Pathway: polypeptide chain elongation
Organism: Bacteroides thetaiotaomicron (strain ATCC 29148 / DSM 2079 / JCM 5827 / CCUG 10774 / NCTC 10582 / VPI-5482 / E50)

Class: Protein biosynthesis

Member: Elongation factor P, gene efp (BT_3709), UniProt Q8A1F7
  Location: Cytoplasm
  Function: Involved in peptide bond synthesis. Stimulates efficient translation and peptide-bond synthesis on native or reconstituted 70S ribosomes in vitro. Probably functions indirectly by altering the affinity of the ribosome for aminoacyl-tRNA, thus increasing their reactivity as acceptors for peptidyl transferase.
  Evidence for the pathway: by sequence model
